Reaction: 2-Oxoglutarate + L-Kynurenine <-> L-Glutamate + 4-(2-Aminophenyl)-2,4-dioxobutanoate (SABIO-RK)
Pathways: Metabolic pathways; Tryptophan metabolism
KEGG Reaction: R01956
MetaNetX Reaction: MNXR100948
Rhea Reaction: 20967
MetaCyc Reaction: 2.6.1.7-RXN

Aedes aegypti: kynurenine---oxoglutarate transaminase (EC 2.6.1.7), KAT (Q95VY4). Source: Cysteine and keto acids modulate mosquito kynurenine aminotransferase catalyzed kynurenic acid production (PMID 15556614).
  L-Kynurenine + 2-Oxoglutarate => L-Glutamate + 4-(2-Aminophenyl)-2,4-dioxobutanoate; rate law Michaelis-Menten; recombinant; pH 8.5, 45 °C; kcat 2.867 ± 0.1667 s^-1, concentration(unknown compound) 0.04 mg/ml, concentration(L-Kynurenine) 0.0004 to 0.1 M, kcat/Km(L-Kynurenine) 666.7 M^-1 s^-1, concentration(2-Oxoglutarate) 0.01 M, Km(L-Kynurenine) 0.0043 ± 0.0005 M
Homo sapiens: kynurenine---oxoglutarate transaminase (EC 2.6.1.7), AADAT (Q8N5Z0). Source: Substrate specificity and structure of human aminoadipate aminotransferase/kynurenine aminotransferase II (PMID 18620547).
  2-Oxoglutarate + L-Kynurenine => 4-(2-Aminophenyl)-2,4-dioxobutanoate + L-Glutamate; cofactor Pyridoxal phosphate; rate law Michaelis-Menten; recombinant; pH 7.4, 37 °C; concentration(Pyridoxal phosphate) 4e-05 M, kcat/Km(2-Oxoglutarate) 6242 M^-1 s^-1, kcat 7.668 ± 0.83 s^-1, concentration(2-Oxoglutarate) 0.00047 to 0.06 M, Km(2-Oxoglutarate) 0.0012 ± 0.0004 M, concentration(L-Kynurenine) 0.015 M, concentration(unknown compound) 0.04 mg/ml
Rattus norvegicus: kynurenine---oxoglutarate transaminase (EC 2.6.1.7), Aadat (Q64602). Source: Purification, characterization and identification of rat liver mitochondrial kynurenine aminotransferase with alpha-aminoadipate aminotransferase (PMID 6830814).
  2-Oxoglutarate + L-Kynurenine => 4-(2-Aminophenyl)-2,4-dioxobutanoate + L-Glutamate; tissue liver; cofactor Pyridoxal phosphate; rate law Michaelis-Menten; pH 6.5, 37 °C; concentration(2-Oxoglutarate) 0.002 M, concentration(Pyridoxal phosphate) 5e-05 M, Km(L-Kynurenine) 0.0043 ± 0.0005 M, concentration(L-Kynurenine) 0.0005 to 0.008 M
  L-Kynurenine + 2-Oxoglutarate => L-Glutamate + 4-(2-Aminophenyl)-2,4-dioxobutanoate; tissue liver; cofactor Pyridoxal phosphate; rate law Michaelis-Menten; pH 6.5, 37 °C; Km(L-Kynurenine) 0.0051 ± 0.0003 M, concentration(Pyridoxal phosphate) 5e-05 M, concentration(2-Oxoglutarate) 0.002 M, concentration(L-Kynurenine) 0.0005 to 0.008 M
  L-Kynurenine + 2-Oxoglutarate => 4-(2-Aminophenyl)-2,4-dioxobutanoate + L-Glutamate; tissue liver; cofactor Pyridoxal phosphate; rate law Michaelis-Menten; pH 6.5, 37 °C; Km(Pyridoxal phosphate) 4.2e-06 ± 5e-07 M, concentration(2-Oxoglutarate) 0.002 M, concentration(L-Kynurenine) 0.008 M
  L-Kynurenine + 2-Oxoglutarate => L-Glutamate + 4-(2-Aminophenyl)-2,4-dioxobutanoate; tissue liver; cofactor Pyridoxal phosphate; rate law Michaelis-Menten; pH 6.5, 37 °C; concentration(2-Oxoglutarate) 0.002 M, concentration(L-Kynurenine) 0.008 M, Km(Pyridoxal phosphate) 5.6e-06 ± 3e-07 M
  L-Kynurenine + 2-Oxoglutarate => L-Glutamate + 4-(2-Aminophenyl)-2,4-dioxobutanoate; tissue liver; cofactor Pyridoxal phosphate; rate law Michaelis-Menten; pH 6.5, 37 °C; Km(2-Oxoglutarate) 2e-05 ± 1.4e-06 M, concentration(Pyridoxal phosphate) 5e-05 M, concentration(L-Kynurenine) 0.001 M
  L-Kynurenine + 2-Oxoglutarate => 4-(2-Aminophenyl)-2,4-dioxobutanoate + L-Glutamate; tissue liver; cofactor Pyridoxal phosphate; rate law Michaelis-Menten; pH 6.5, 37 °C; Km(2-Oxoglutarate) 1.4e-05 ± 1.3e-06 M, concentration(L-Kynurenine) 0.001 M, concentration(Pyridoxal phosphate) 5e-05 M
  L-Kynurenine + 2-Oxoglutarate => 4-(2-Aminophenyl)-2,4-dioxobutanoate + L-Glutamate; tissue liver; inhibited by L-2-Aminoadipate; cofactor Pyridoxal phosphate; rate law Competitive inhibition; pH 6.5, 37 °C; concentration(2-Oxoglutarate) 0.002 M, concentration(L-Kynurenine) 0.0005 to 0.008 M, Ki(L-2-Aminoadipate) 0.002 ± 0.0005 M, concentration(Pyridoxal phosphate) 5e-05 M
  2-Oxoglutarate + L-Kynurenine => L-Glutamate + 4-(2-Aminophenyl)-2,4-dioxobutanoate; tissue liver; inhibited by Hg2+; cofactor Pyridoxal phosphate; concentration(Pyridoxal 5-phosphate) 5e-05 M, concentration(2-Oxoglutarate) 0.002 M, IC50(Hg2+) 8e-06 M, concentration(L-Kynurenine) 0.008 M
  L-Kynurenine + 2-Oxoglutarate => 4-(2-Aminophenyl)-2,4-dioxobutanoate + L-Glutamate; tissue liver; inhibited by p-Chloromercuribenzoate; cofactor Pyridoxal phosphate; concentration(2-Oxoglutarate) 0.002 M, concentration(Pyridoxal 5-phosphate) 5e-05 M, concentration(L-Kynurenine) 0.008 M, IC50(p-Chloromercuribenzoate) 3.5e-05 M